Possible Homo sapiens genes, matched automatically to the figure's text: PIK3CA, PIK3CB, PIK3CD, PIK3CG, PIK3R3, PIK3R4, PIK3R5, PIK3R6, PIK3R1, PIK3R2, AKT1, AKT2, AKT3, GSK3A, GSK3B, RPSA, LRP1, PTPRA, MVP, WNT1, WNT2, WNT2B, WNT3, WNT3A, WNT4, WNT6, WNT7A, WNT7B, WNT8A, WNT8B, WNT9A, WNT9B, WNT10A, WNT10B, WNT11, WNT16, WNT5A, WNT5B, BLOC1S1, CTNNB1, FZD1, FZD10, FZD2, FZD3, FZD4, FZD5, FZD6, FZD7, FZD8, FZD9

Caption: Molecular Mechanism Diagram illustrating the involvement of ZYJSW in Osteoblast Differentiation in SOP.In the aging process, Kidney Deficiency can lead to the manifestation of symptoms such as osteoporosis and muscle loss, accompanied by an increase in GCN5L1 expression. Subsequently, the PI3K/Akt pathway is activated, directly inhibiting the Wnt/β-catenin pathway, leading to the development of osteoporosis. Meanwhile, GCN5L1 causes a decrease in the expression of proteins related to mitochondrial biogenesis (such as TFAM, PGC-1α, and NRF-1), indirectly affecting the transduction of the Wnt signaling pathway. However, ZYJSW regulates PI3K/Akt and mitochondrial biogenesis through GCN5L1, thereby upregulating the Wnt/β-catenin pathway, ultimately exerting anti-osteoporotic effects and treating Kidney Deficiency syndrome
Paper: Zhuangyao Jianshen Wan ameliorates senile osteoporosis in SAMP6 mice through Modulation of the GCN5L1-mediated PI3K/Akt/wnt signaling pathway. Shaoyong Ma, et al. J Orthop Translat. 2024 Nov;49(NA). PMC11576941, F9
Pathway figure: Molecular Mechanism Diagram illustrating the involvement of ZYJSW in Osteoblast Differentiation in SOP
